Organism: Wolbachia pipientis subsp. Culex pipiens (strain wPip)

Sub-pathway: L-seryl-tRNA(Sec) from L-serine and tRNA(Sec)
Step 1 of 1: Serine--tRNA ligase, gene serS (WP0551), UniProt B3CQ06, EC 6.1.1.11
  tRNA(Ser) + L-serine + ATP = L-seryl-tRNA(Ser) + AMP + diphosphate + H(+) [RHEA:12292]
  tRNA(Sec) + L-serine + ATP = L-seryl-tRNA(Sec) + AMP + diphosphate + H(+) [RHEA:42580]
  Location: Cytoplasm
  Evidence for the pathway: by sequence model

Pathway: selenocysteinyl-tRNA(Sec) biosynthesis (aminoacyl-trna biosynthesis) in Wolbachia pipientis subsp. Culex pipiens (strain wPip).
